Carboxyadenylated-MPT-synthases (cpd26672) in ModelSEED biochemistry

formula C14H19N7O9PR, charge 0; SMILES *[NH2+]CC(=O)NCC(=O)OP(=O)([O-])OC[C@H]1O[C@@H](n2cnc3c(N)ncnc32)[C@H](O)[C@@H]1O

Synonyms: a carboxy-adenylated [small subunit of molybdopterin synthase]

MetaCyc Carboxyadenylated-MPT-synthases

Formed in:
- ATP + MPT-Synthases <=> PPi + Carboxyadenylated-MPT-synthases (rxn21729, EC 2.7.7.80)
- ATP + H+ + Thi-S <=> PPi + Carboxyadenylated-MPT-synthases (rxn44628, EC 2.7.7.80)
Consumed in:
- H+ + Carboxyadenylated-MPT-synthases + Persulfurated-L-cysteine-desulfurases <=> AMP + L-Cysteine-Desulfurases + Thiocarboxylated-MPT-synthases (rxn22934, EC 2.8.1.11)
- L-Cysteine + Carboxyadenylated-MPT-synthases <=> AMP + L-Alanine + Thiocarboxylated-MPT-synthases (rxn28193, EC 2.8.1.7)
- C15812 + Carboxyadenylated-MPT-synthases + Donor-H2 <=> AMP + H+ + Acceptor + L-Cysteine-Desulfurases + Thiocarboxylated-MPT-synthases (rxn47008, EC 2.8.1.11)
- Carboxyadenylated-MPT-synthases + Donor-H2 + Persulfurated-L-cysteine-desulfurases <=> AMP + H+ + Acceptor + L-Cysteine-Desulfurases + Thiocarboxylated-MPT-synthases (rxn57874)